bartoloside E, bartoloside F, bartoloside G, bartoloside H and 3 more biosynthetic gene cluster from Synechocystis salina LEGE 06099 (MIBiG BGC0001526)

Organism: Synechocystis salina LEGE 06099 (NCBI taxon 945781)
Biosynthetic class: other
Locus: KX083339.1
Annotation: completeness unknown, quality questionable.

Compounds
- bartoloside E: C34H58Cl2O6, 632.3610 Da; SMILES CCCCCCC(CCCCCC1=C(C=C(C=C1O[C@H]2[C@@H]([C@H]([C@@H](CO2)O)O)O)CCCCCCC(CCCC)Cl)O)Cl; database ids pubchem:132582908
- bartoloside F: C37H64Cl2O6, 674.4080 Da; SMILES CCCCCCCCC(CCCCCC1=CC(=C(C(=C1)O[C@H]2[C@@H]([C@H]([C@@H](CO2)O)O)O)CCCCCC(CCCCCC)Cl)O)Cl; database ids pubchem:132582909
- bartoloside G: C36H63ClO6, 626.4313 Da; SMILES CCCCCCCCCCCCCC1=CC(=C(C(=C1)O[C@H]2[C@@H]([C@H]([C@@H](CO2)O)O)O)CCCCCC(CCCCCC)Cl)O; database ids pubchem:132582910
- bartoloside H: C38H66Cl2O6, 688.4236 Da; SMILES CCCCCCCCCC(CCCCCC1=CC(=C(C(=C1)O[C@H]2[C@@H]([C@H]([C@@H](CO2)O)O)O)CCCCCC(CCCCCC)Cl)O)Cl; database ids pubchem:132582912
- bartoloside I: C36H61Cl3O6, 694.3534 Da; SMILES CCCCCCCC(CCCCCC1=CC(=C(C(=C1)O[C@H]2[C@@H]([C@H]([C@@H](CO2)O)O)O)CCCCCC(CCCCCC)Cl)O)(Cl)Cl; database ids pubchem:132582914
- bartoloside J: C34H59ClO6, 598.4000 Da; SMILES CCCCCCCCCCCC1=CC(=C(C(=C1)O[C@H]2[C@@H]([C@H]([C@@H](CO2)O)O)O)CCCCCC(CCCCCC)Cl)O; database ids pubchem:132582915
- bartoloside K: C35H60Cl2O6, 646.3767 Da; SMILES CCCCCCC(CCCCCC1=CC(=C(C(=C1)O[C@H]2[C@@H]([C@H]([C@@H](CO2)O)O)O)CCCCCC(CCCCCC)Cl)O)Cl; database ids pubchem:132582913

Genes, in cluster order
- brtA (AOH72619.1): glycosyltransferase. predicted role: biosynthetic, additional; domains Glycos_transf_1
- brtB (AOH72618.1): haemolysin-type calcium-binding repeat
- brtC (AOH72617.1): dialkylresorcinol-condensing enzyme
- brtD (AOH72616.1): dialkylresorcinol-condensing enzyme. predicted role: biosynthetic; domains DarB
- brtE (AOH72615.1): glycosyltransferase. predicted role: biosynthetic, additional; domains MGT
- brtG (AOH72614.1): DevB family protein. predicted role: transport
- brtH (AOH72613.1): DevC family protein
- brtI (AOH72612.1): DevA family protein. predicted role: transport
- brtJ (AOH72611.1): putative halogenase
- brtK (AOH72610.1): endonuclease

References: PMID 27680198